Organism: Mus musculus
Source: PhosphoSitePlus regulatory sites

Modified sites with a known effect (1):
- S162 phosphorylation: LLHLGPPsPLKTPFL | domain Securin | function: activity, induced; intracellular localization | process: transcription, altered | PMID 10906323

Protein: Pttg1 (pituitary tumor-transforming gene 1)
Protein type: Cell cycle regulation; Oncoprotein
UniProt: Q9CQJ7
